ethyl (5-(diethylglycyl)-10,11-dihydro-5H-dibenzo(b,f)azepin-3-yl)carbamate
Homo sapiens, Comparative Toxicogenomics Database, MeSH C000611514

Ethyl (5-(diethylglycyl)-10,11-dihydro-5H-dibenzo(b,f)azepin-3-yl)carbamate results in increased expression of mRNA:
- CYP2B6, CYP3A4 (PMID 28289823)

Ethyl (5-(diethylglycyl)-10,11-dihydro-5H-dibenzo(b,f)azepin-3-yl)carbamate results in decreased expression of mRNA:
- NR1I2 (PMID 28289823)

Ethyl (5-(diethylglycyl)-10,11-dihydro-5H-dibenzo(b,f)azepin-3-yl)carbamate results in decreased activity of protein:
- NR1I3 (PMID 31312845)

Interactions in context:
- ethyl (5-(diethylglycyl)-10,11-dihydro-5H-dibenzo(b,f)azepin-3-yl)carbamate inhibits the reaction [6-(4-chlorophenyl)imidazo(2,1-b)(1,3)thiazole-5-carbaldehyde O-(3,4-dichlorobenzyl)oxime results in increased expression of CYP2B6 mRNA] (PMID 28289823)
- NR1I2 mRNA promotes the reaction [ethyl (5-(diethylglycyl)-10,11-dihydro-5H-dibenzo(b,f)azepin-3-yl)carbamate results in increased expression of CYP2B6 mRNA] (PMID 28289823)
- NR1I2 mRNA promotes the reaction [ethyl (5-(diethylglycyl)-10,11-dihydro-5H-dibenzo(b,f)azepin-3-yl)carbamate results in increased expression of CYP3A4 mRNA] (PMID 28289823)
- ethyl (5-(diethylglycyl)-10,11-dihydro-5H-dibenzo(b,f)azepin-3-yl)carbamate inhibits the reaction [NCOA1 protein binds to NR1I3 protein] (PMID 28289823)
- ethyl (5-(diethylglycyl)-10,11-dihydro-5H-dibenzo(b,f)azepin-3-yl)carbamate promotes the reaction [NCOA1 protein binds to NR1I2 protein] (PMID 28289823)
- ethyl (5-(diethylglycyl)-10,11-dihydro-5H-dibenzo(b,f)azepin-3-yl)carbamate inhibits the reaction [NCOR2 protein binds to NR1I2 protein] (PMID 28289823)
- ethyl (5-(diethylglycyl)-10,11-dihydro-5H-dibenzo(b,f)azepin-3-yl)carbamate promotes the reaction [NCOR2 protein binds to NR1I3 protein] (PMID 28289823)
- ethyl (5-(diethylglycyl)-10,11-dihydro-5H-dibenzo(b,f)azepin-3-yl)carbamate analog binds to and results in increased activity of NR1I2 protein (PMID 28289823)
- ethyl (5-(diethylglycyl)-10,11-dihydro-5H-dibenzo(b,f)azepin-3-yl)carbamate binds to and results in increased activity of NR1I2 protein (PMID 28289823)
- ethyl (5-(diethylglycyl)-10,11-dihydro-5H-dibenzo(b,f)azepin-3-yl)carbamate metabolite binds to and results in increased activity of NR1I2 protein (PMID 28289823)
- 6-(4-chlorophenyl)imidazo(2,1-b)(1,3)thiazole-5-carbaldehyde O-(3,4-dichlorobenzyl)oxime inhibits the reaction [ethyl (5-(diethylglycyl)-10,11-dihydro-5H-dibenzo(b,f)azepin-3-yl)carbamate results in decreased activity of NR1I3 protein] (PMID 31312845)
- clemizole inhibits the reaction [ethyl (5-(diethylglycyl)-10,11-dihydro-5H-dibenzo(b,f)azepin-3-yl)carbamate results in decreased activity of NR1I3 protein] (PMID 31312845)
- Clopidogrel inhibits the reaction [ethyl (5-(diethylglycyl)-10,11-dihydro-5H-dibenzo(b,f)azepin-3-yl)carbamate results in decreased activity of NR1I3 protein] (PMID 31312845)
- ethyl (5-(diethylglycyl)-10,11-dihydro-5H-dibenzo(b,f)azepin-3-yl)carbamate analog binds to and results in decreased activity of NR1I3 protein (PMID 28289823)
- ethyl (5-(diethylglycyl)-10,11-dihydro-5H-dibenzo(b,f)azepin-3-yl)carbamate binds to and results in decreased activity of NR1I3 protein (PMID 28289823)
- Mitotane inhibits the reaction [ethyl (5-(diethylglycyl)-10,11-dihydro-5H-dibenzo(b,f)azepin-3-yl)carbamate results in decreased activity of NR1I3 protein] (PMID 31312845)
- Permethrin inhibits the reaction [ethyl (5-(diethylglycyl)-10,11-dihydro-5H-dibenzo(b,f)azepin-3-yl)carbamate results in decreased activity of NR1I3 protein] (PMID 31312845)
- Phenoxybenzamine inhibits the reaction [ethyl (5-(diethylglycyl)-10,11-dihydro-5H-dibenzo(b,f)azepin-3-yl)carbamate results in decreased activity of NR1I3 protein] (PMID 31312845)
- sulconazole inhibits the reaction [ethyl (5-(diethylglycyl)-10,11-dihydro-5H-dibenzo(b,f)azepin-3-yl)carbamate results in decreased activity of NR1I3 protein] (PMID 31312845)
- tracazolate inhibits the reaction [ethyl (5-(diethylglycyl)-10,11-dihydro-5H-dibenzo(b,f)azepin-3-yl)carbamate results in decreased activity of NR1I3 protein] (PMID 31312845)
- vatalanib inhibits the reaction [ethyl (5-(diethylglycyl)-10,11-dihydro-5H-dibenzo(b,f)azepin-3-yl)carbamate results in decreased activity of NR1I3 protein] (PMID 31312845)
